Organism: Burkholderia cenocepacia (strain ATCC BAA-245 / DSM 16553 / LMG 16656 / NCTC 13227 / J2315 / CF5610) (Burkholderia cepacia (strain J2315))

Member: Lipoprotein signal peptidase, gene lspA (BceJ2315_26640), UniProt B4E8Z8, EC 3.4.23.36
  Release of signal peptides from bacterial membrane prolipoproteins. Hydrolyzes -Xaa-Yaa-Zaa-|-(S,diacylglyceryl)Cys-, in which Xaa is hydrophobic (preferably Leu), and Yaa (Ala or Ser) and Zaa (Gly or Ala) have small, neutral side chains.
  Location: Cell inner membrane; Multi-pass membrane protein
  Evidence for the pathway: by sequence model

Pathway: lipoprotein biosynthesis (signal peptide cleavage) (protein modification) in Burkholderia cenocepacia (strain ATCC BAA-245 / DSM 16553 / LMG 16656 / NCTC 13227 / J2315 / CF5610) (Burkholderia cepacia (strain J2315)).
